hsa-miR-302a-3p
Homo sapiens, miRTarBase

Content: experimentally tested microRNA to target interactions; genes are those of the organism named

Repressed targets with strong evidence (25):
- ABCA1 (ATP binding cassette subfamily A member 1): Luciferase reporter assay, qRT-PCR, Western blot; PMID 25524771
- CDKN1A (cyclin dependent kinase inhibitor 1A): Luciferase reporter assay; PMID 20101223
- MBD2 (methyl-CpG binding domain protein 2): Luciferase reporter assay, qRT-PCR, Western blot (site AGCACUU, UGGAGUAA); PMID 23255147
- PTEN (phosphatase and tensin homolog): qRT-PCR, Western blot; PMID 26890744
- IGF1 (insulin like growth factor 1): Luciferase reporter assay, qRT-PCR, RNA pull down assay (site aauuguuuccuuauuuGCACUUc); PMID 36479381
- BMI1 (BMI1 proto-oncogene, polycomb ring finger): ChIP-seq, Flow, Microarray, qRT-PCR, Western blot; PMID 24861464
- HOXA-AS2 (HOXA cluster antisense RNA 2): Luciferase reporter assay, qRT-PCR, RNA pull down assay (site uaAUGGACUCACUUUAGCACUUu); PMID 36479381
- TOB2 (transducer of ERBB2, 2): Luciferase reporter assay (site ctACAGGGAGATTAGCACTTc, ctacagggagattagGTAGtc); PMID 22012620
- NFIB (nuclear factor I B): PAR-CLIP, luciferasereporterassay, westernblotting, qrt-pcr (site TAGACCAGCAATTGCAGCACTTAC); PMID 31754405
- NR2F2 (nuclear receptor subfamily 2 group F member 2): Luciferase reporter assay, qRT-PCR, Western blot (site AAAGAUGAUGGAAACGCACUUAC, AAAGAUGAUGGAAACGCAUGUAC); PMID 21151097
- CCND1 (cyclin D1): Luciferase reporter assay, qRT-PCR, Western blot (site aaaccauuccauuuccaagcacuuu, AAACCATTCCATTTCCGGATCAGGTCAGTCCAATAGGTGTA); Luciferase reporter assay, Microarray, Northern blot, Western blot (site GCACGATTTCATTGAACACTTC); PMID 18710938, 21062975
- AKT1 (AKT serine/threonine kinase 1): Luciferase reporter assay (site ccctcagatgatctctccacggtagcacttgaccttttcgacgctta, ccctcagatgatctctccacggtcaacagggaccttttcgacgctta); PMID 23185040
- METTL3 (methyltransferase 3, N6-adenosine-methyltransferase complex catalytic subunit): Luciferase reporter assay, Western blotting, Immunofluorescence, qRT-PCR; PMID 34286671
- CDK2 (cyclin dependent kinase 2): ChIP-seq, Flow, Microarray, qRT-PCR, Western blot; PMID 24861464
- CDK1 (cyclin dependent kinase 1): qRT-PCR, Western blot; PMID 24333727
- SLAIN1 (SLAIN family member 1): Luciferase reporter assay (site tcACCAGAGACTAATTATTGCACTTa, tcaccagagactaattattgGTAGta); PMID 22012620
- NANOG (Nanog homeobox): Luciferase reporter assay, qRT-PCR, Western blot; PMID 23255147
- LEFTY2 (left-right determination factor 2): Immunohistochemistry, Luciferase reporter assay, Microarray, Northern blot, qRT-PCR, Western blot; Immunohistochemistry, Luciferase reporter assay, Microarray, Northern blot, qRT-PCR, Western blot, Other; PMID 21266536, 19386261
- CDK4 (cyclin dependent kinase 4): Luciferase reporter assay, qRT-PCR, Western blot (site ccuuucgagcucugcagcacucu); PMID 18710938
- DAZAP2 (DAZ associated protein 2): Luciferase reporter assay (site gtGCCCAAACTTTCAGGCACTTt, atttccttctttcctcGCACTTc); PMID 22012620
- SDC1 (syndecan 1): Luciferase reporter assay; PMID 26191180
- LEFTY1 (left-right determination factor 1): Immunohistochemistry, Luciferase reporter assay, Microarray, Northern blot, qRT-PCR, Western blot (site GGCCACTGGAGAGCCCTTCTATATTCTAAGCACTT); Immunohistochemistry, Luciferase reporter assay, Microarray, Northern blot, qRT-PCR, Western blot, Other, PAR-CLIP; PMID 21266536, 19386261
- CD44 (CD44 molecule (IN blood group)): Immunofluorescence, Immunohistochemistry (IHC), Immunoprecipitaion (IP), Luciferase reporter assay, qRT-PCR, Western blotting (site TATTGCTGAGTTGAAAGCACTTA); PMID 31754405
- GAB2 (GRB2 associated binding protein 2): Luciferase reporter assay, qRT-PCR, Western blot; PMID 28000880
- MAP3K1 (mitogen-activated protein kinase kinase kinase 1): Luciferase reporter assay (site CAUAAUUUUAUUUUUUUGGAGCACUUUUCAG, CAUAAUUUUAUUUUUUUGGACGAGUUUUCAG); PMID 26842910

Tested and not found to be a functional target (1):
- TAC1 (tachykinin precursor 1): Reporter assay; PMID 17855557

Weak evidence from HITS-CLIP, PMID 19536157 (10):
ACOX1, ADAM17, CDIPT, FAHD1, FAM114A1, GOLGA2, KBTBD6, MAPKAPK5, ZBED1, ZNF454

Weak evidence from HITS-CLIP, PMID 21572407 (1):
PCNX2

Weak evidence from HITS-CLIP, PMID 22927820 (7):
HAS2, ENTPD4, CCDC30, MTMR9, STAC2, LIAS, SLC35F6

Weak evidence from HITS-CLIP, PMID 23313552 (125):
- ABCG8 (ATP binding cassette subfamily G member 8)
- ABHD18 (abhydrolase domain containing 18)
- ACOT9 (acyl-CoA thioesterase 9)
- ANKS4B (ankyrin repeat and sterile alpha motif domain containing 4B)
- APEX2 (apurinic/apyrimidinic endodeoxyribonuclease 2)
- ASB16 (ankyrin repeat and SOCS box containing 16)
- ATP1B3 (ATPase Na+/K+ transporting subunit beta 3)
- BCAS4 (breast carcinoma amplified sequence 4)
- BHMT2 (betaine--homocysteine S-methyltransferase 2)
- BKGD (beta-keto-L-gulonate decarboxylase)
- C14orf119 (chromosome 14 open reading frame 119)
- C1orf50 (chromosome 1 open reading frame 50)
- CAPZA2 (capping actin protein of muscle Z-line subunit alpha 2)
- CCDC125 (coiled-coil domain containing 125)
- CCDC198 (coiled-coil domain containing 198)
- CCL5 (C-C motif chemokine ligand 5)
- CD28 (CD28 molecule)
- CEP104 (centrosomal protein 104)
- CFAP68 (cilia and flagella associated protein 68)
- CPT1A (carnitine palmitoyltransferase 1A)
- CXorf38 (chromosome X open reading frame 38)
- DCTN5 (dynactin subunit 5)
- DDI2 (DDI proteasomal shuttling factor 2)
- DNAJB13 (DnaJ heat shock protein family (Hsp40) member B13)
- DNAJB4 (DnaJ heat shock protein family (Hsp40) member B4)
- DNAL1 (dynein axonemal light chain 1)
- DRAXIN (dorsal inhibitory axon guidance protein)
- EIF2B2 (eukaryotic translation initiation factor 2B subunit beta)
- ESR2 (estrogen receptor 2)
- F2RL1 (F2R like trypsin receptor 1)
- FAAP24 (FA core complex associated protein 24)
- FKBP14 (FKBP prolyl isomerase 14)
- FOXRED2 (FAD dependent oxidoreductase domain containing 2)
- GDF5-AS1 (GDF5 antisense RNA 1)
- GEMIN8 (gem nuclear organelle associated protein 8)
- GNB5 (G protein subunit beta 5)
- GPR137B (G protein-coupled receptor 137B)
- GPRIN3 (GPRIN family member 3)
- GTF2H3 (general transcription factor IIH subunit 3)
- GTF2IRD2 (GTF2I repeat domain containing 2)
- GTF2IRD2B (GTF2I repeat domain containing 2B)
- H2BC11 (H2B clustered histone 11)
- HOOK3 (hook microtubule tethering protein 3)
- HS3ST1 (heparan sulfate-glucosamine 3-sulfotransferase 1)
- IRAK4 (interleukin 1 receptor associated kinase 4)
- ISCA2 (iron-sulfur cluster assembly 2)
- KCND3 (potassium voltage-gated channel subfamily D member 3)
- KCNK6 (potassium two pore domain channel subfamily K member 6)
- KLHL27 (kelch like family member 27)
- LDHD (lactate dehydrogenase D)
- LGSN (lengsin, lens protein with glutamine synthetase domain)
- LINC00598 (long independently transcribed non-coding RNA 598)
- LRIF1 (ligand dependent nuclear receptor interacting factor 1)
- LRRD1 (leucine rich repeats and death domain containing 1)
- LY6G5B (lymphocyte antigen 6 family member G5B)
- MAN2B2 (mannosidase alpha class 2B member 2)
- MANEAL (mannosidase endo-alpha like)
- METTL8 (methyltransferase 8, tRNA N3-cytidine)
- MINK1 (misshapen like kinase 1)
- MSH3 (mutS homolog 3)
- MSRB2 (methionine sulfoxide reductase B2)
- MTRFR (mitochondrial translation release factor in rescue)
- MYLK3 (myosin light chain kinase 3)
- MYO1F (myosin IF)
- MYPN (myopalladin)
- NOL9 (nucleolar protein 9)
- NUDT3 (nudix hydrolase 3)
- NUGGC (nuclear GTPase, germinal center associated)
- OCIAD1 (OCIA domain containing 1)
- ORAI2 (ORAI calcium release-activated calcium modulator 2)
- PARD3 (par-3 family cell polarity regulator)
- PDE4C (phosphodiesterase 4C)
- PDHB (pyruvate dehydrogenase E1 subunit beta)
- PIGO (phosphatidylinositol glycan anchor biosynthesis class O)
- PRPF4 (pre-mRNA splicing tri-snRNP complex factor PRPF4)
- PRXL2A (peroxiredoxin like 2A)
- PTGIS (prostaglandin I2 synthase)
- QRFPR (pyroglutamylated RFamide peptide receptor)
- RABGAP1L (RAB GTPase activating protein 1 like)
- RBM41 (RNA binding motif protein 41)
- RFK (riboflavin kinase)
- RNF115 (ring finger protein 115)
- RNF19B (ring finger protein 19B)
- RNF34 (ring finger protein 34)
- RPL14 (ribosomal protein L14)
- RTN2 (reticulon 2)
- SANBR (SANT and BTB domain regulator of CSR)
- SERINC1 (serine incorporator 1)
- SF3B3 (splicing factor 3b subunit 3)
- SGTB (small glutamine rich tetratricopeptide repeat co-chaperone beta)
- SH3BP5 (SH3 domain binding protein 5)
- SLC1A5 (solute carrier family 1 member 5)
- SLC25A33 (solute carrier family 25 member 33)
- SLC35F5 (solute carrier family 35 member F5)
- SLC6A4 (solute carrier family 6 member 4)
- SLC7A11 (solute carrier family 7 member 11)
- SPRING1 (SREBF pathway regulator in golgi 1)
- STX4 (syntaxin 4)
- SUGP1 (SURP and G-patch domain containing 1)
- SYNPO2L (synaptopodin 2 like)
- TENT4B (terminal nucleotidyltransferase 4B)
- THEM4 (thioesterase superfamily member 4)
- TIMM10 (translocase of inner mitochondrial membrane 10)
- TLR7 (toll like receptor 7)
- TMEM127 (transmembrane protein 127)
- TMOD3 (tropomodulin 3)
- TNIP3 (TNFAIP3 interacting protein 3)
- TRAF3IP2 (TRAF3 interacting protein 2)
- TRIOBP (TRIO and F-actin binding protein)
- TSPAN6 (tetraspanin 6)
- UBE2V2 (ubiquitin conjugating enzyme E2 V2)
- UBOX5 (U-box domain containing 5)
- USP15 (ubiquitin specific peptidase 15)
- VPS53 (VPS53 subunit of GARP complex)
- WWC1 (WW and C2 domain containing 1)
- XTBD1 (XRN2 binding domain containing 1)
- ZMAT3 (zinc finger matrin-type 3)
- ZNF174 (zinc finger protein 174)
- ZNF347 (zinc finger protein 347)
- ZNF426 (zinc finger protein 426)
- ZNF446 (zinc finger protein 446)
- ZNF578 (zinc finger protein 578)
- ZNF665 (zinc finger protein 665)
- ZNF7 (zinc finger protein 7)
- ZYG11A (zyg-11 family member A, cell cycle regulator)

Weak evidence from HITS-CLIP, PMID 23706177 (6):
WDR73, RAB42, ABI2, RMND1, N4BP2L2, ZNF785

Weak evidence from HITS-CLIP, PMID 23824327 (30):
APOH, C15orf40, CBX5, CHCHD5, CYB5A, DEGS1, ELOC, ESR1, FBXL2, FEM1A, GATAD1, GTF2H2C, H2BC8, ICA1L, LSM3, MELK, MFSD2A, OSTM1, PNRC1, POLM, POLR3F, RANGAP1, SEC23B, SLC35H1, SPCS1,
SPIB, SRCAP, TM4SF5, WDR53, ZNF554

Weak evidence from HITS-CLIP, PMID 24906430 (1):
MYH9

Weak evidence from HITS-CLIP, PMID 27418678 (11):
SON, MRPS10, MPPE1, OLAH, ZNF786, LRRC58, DNAAF10, C17orf75, SP2, FAM241A, DCPH1

Weak evidence from PAR-CLIP, HITS-CLIP, PMID 21572407 (1):
- ULK1 (unc-51 like autophagy activating kinase 1)

Weak evidence from PAR-CLIP, PMID 20371350 (15):
CLIP4, POU2F1, CCDC6, RPL17-C18orf32, KLHL21, PRRG4, C18orf32, COX6B1, RBM12B, KBTBD2, CRK, HAUS8, AGMAT, ZBTB18, PSD3

Weak evidence from PAR-CLIP, PMID 21572407 (34):
MED17, GDF11, LIN52, MBNL3, TFAP4, RGMB, SIK1, HSPA13, GATA6, FAABTP, RHOC, SATB2, TMEM100, EIF2S1, DAD1, SAMD8, DIS3L, FAM89A, GLO1, PTPDC1, SNAP47, PRKACB, DNAJB14, FOXJ2, HOXB3,
SAMD12, HSPA4L, SH3GLB1, POLR3A, ZNF805, F2RL3, MASTL, TNKS2, LCLAT1

Weak evidence from PAR-CLIP, PMID 22012620 (61):
AVL9, CLCN3, IGF1R, HADHB, UNK, FBXL7, ELAVL2, NME6, TNFRSF10B, DPP8, SAR1B, RNASEH1, FHDC1, CUL3, SERF1A, HAS3, MAP1B, SLAIN2, REST, EEIG2, ATP6V1C1, KREMEN1, MCUR1, RPRD2, BTG1,
DPYSL2, PER1, PIGA, ZNF264, SUZ12, KLF3, NHSL2, HIVEP2, HABP4, ICMT, PALS1, BRI3BP, HMBOX1, RASGEF1A, IRF2, CECR2, ZNF385A, ADAT2, CCSAP, PAK2, KCNJ8, TIMM17A, DLGAP5, LIMA1, ARL10,
INO80D, EXO5, GALNT3, TIPE1, ETNK1, TXK, ABHD15, ZNF532, SERF1B, MBNL1, CCND2

Weak evidence from PAR-CLIP, PMID 22100165 (14):
ABLIM1, ATAD2, BACH1, CADM2, EMC1, FAM9C, FGF7, HIP1, IFFO1, ITGA2, MACIR, MICA, SORCS2, TSR1

Weak evidence from PAR-CLIP, PMID 22291592 (4):
DDR2, FEM1C, MORC1, SNX5

Weak evidence from PAR-CLIP, PMID 23446348 (73):
- AGO3 (argonaute RISC catalytic component 3)
- BCL2L2 (BCL2 like 2)
- BMP8B (bone morphogenetic protein 8b)
- C9orf40 (chromosome 9 open reading frame 40)
- CAVIN1 (caveolae associated protein 1)
- CEP72 (centrosomal protein 72)
- CMPK1 (cytidine/uridine monophosphate kinase 1)
- CNKSR3 (CNKSR family member 3)
- COX19 (cytochrome c oxidase assembly factor COX19)
- CRCP (CGRP receptor component)
- CREB1 (cAMP responsive element binding protein 1)
- CREBRF (CREB3 regulatory factor)
- CRISPLD2 (cysteine rich secretory protein LCCL domain containing 2)
- CYCS (cytochrome c, somatic)
- DCTN6 (dynactin subunit 6)
- DNAJC10 (DnaJ heat shock protein family (Hsp40) member C10)
- EFCAB11 (EF-hand calcium binding domain 11)
- ELK4 (ETS transcription factor ELK4)
- FANCA (FA complementation group A)
- FOXK1 (forkhead box K1)
- FOXK2 (forkhead box K2)
- FXYD5 (FXYD domain containing ion transport regulator 5)
- FZD9 (frizzled class receptor 9)
- GABPB1 (GA binding protein transcription factor subunit beta 1)
- GIGYF1 (GRB10 interacting GYF protein 1)
- GINS4 (GINS complex subunit 4)
- GPR155 (G protein-coupled receptor 155)
- GPR157 (G protein-coupled receptor 157)
- GRK7 (G protein-coupled receptor kinase 7)
- HMGB1 (high mobility group box 1)
- HNRNPR (heterogeneous nuclear ribonucleoprotein R)
- HYPK (huntingtin interacting protein K)
- IFNAR2 (interferon alpha and beta receptor subunit 2)
- IPO9 (importin 9)
- KCNA7 (potassium voltage-gated channel subfamily A member 7)
- KCNMB1 (potassium calcium-activated channel subfamily M regulatory beta subunit 1)
- KIF6 (kinesin family member 6)
- MCM7 (minichromosome maintenance complex component 7)
- MED16 (mediator complex subunit 16)
- MED18 (mediator complex subunit 18)
- MFAP2 (microfibril associated protein 2)
- MFN1 (mitofusin 1)
- MIXL1 (Mix paired-like homeobox)
- NEK8 (NIMA related kinase 8)
- NR2C2 (nuclear receptor subfamily 2 group C member 2)
- NR2F6 (nuclear receptor subfamily 2 group F member 6)
- PARP1 (poly(ADP-ribose) polymerase 1)
- PDPK1 (3-phosphoinositide dependent protein kinase 1)
- PFKP (phosphofructokinase, platelet)
- PLA2G12A (phospholipase A2 group XIIA)
- PRIM1 (DNA primase subunit 1)
- QSOX1 (quiescin sulfhydryl oxidase 1)
- RAB11FIP1 (RAB11 family interacting protein 1)
- RESF1 (retroelement silencing factor 1)
- SBNO1 (strawberry notch homolog 1)
- SERF2 (small EDRK-rich factor 2)
- SLC28A1 (solute carrier family 28 member 1)
- SOCS5 (suppressor of cytokine signaling 5)
- TAOK1 (TAO kinase 1)
- TMEM134 (transmembrane protein 134)
- TMEM38A (transmembrane protein 38A)
- TNRC6B (trinucleotide repeat containing adaptor 6B)
- TTC9 (tetratricopeptide repeat domain 9)
- UBN2 (ubinuclein 2)
- UBXN2A (UBX domain protein 2A)
- WEE1 (WEE1 G2 checkpoint kinase)
- WSB1 (WD repeat and SOCS box containing 1)
- YIPF4 (Yip1 domain family member 4)
- YOD1 (YOD1 deubiquitinase)
- ZNF12 (zinc finger protein 12)
- ZNF317 (zinc finger protein 317)
- ZNF514 (zinc finger protein 514)
- ZNF682 (zinc finger protein 682)

Weak evidence from PAR-CLIP, PMID 23592263 (27):
ERGIC2 RAB22A MYO1D DUSP2 KIAA0513 SPRED1 FZD6 BSCL2 MKNK2 CSNK1A1 ZNFX1 CAPRIN2 SLC22A23 LPAR2 ARID4B BLCAP KIF13A ZBTB33 APH1A KPNA2 ZBTB34 FHIP2A MARK2 NR1D2 ZFYVE26
MIGA2 COX10

Weak evidence from PAR-CLIP, PMID 24398324 (3):
RBBP6 TXNIP SUCO

Weak evidence from PAR-CLIP, PMID 26701625 (7):
COX6C, KLHDC10, KLHL8, PLEKHM1, RAB3IP, SBF1, SYNJ2BP

Weak evidence from PAR-CLIP, PMID 27292025 (13):
DPP9, DSTYK, GCNT3, GRB10, HNRNPUL1, ISY1, KPNA6, LRCH3, NDUFAF3, SLC12A6, TRIM65, VAMP3, ZNF70
